ZNF124 (zinc finger protein 124)
Signalling relations curated in SPIKE. Organism: Homo sapiens.

Interacts with: MDFI (Y2H) [PMID 16189514]